3,4,5,4'-tetramethoxystilbene
Rattus norvegicus, Comparative Toxicogenomics Database, MeSH C482492

3,4,5,4'-tetramethoxystilbene results in decreased expression of mRNA:
- Apaf1, Casp9, Cat, Gpx1, Gsr, Pten, Sod2, Stat1, Tnfrsf1a, Tnfsf10 (PMID 27048571)

3,4,5,4'-tetramethoxystilbene results in increased expression of mRNA:
- Socs2, Tnfsf11 (PMID 27048571)

3,4,5,4'-tetramethoxystilbene results in decreased activity of protein:
- Gsr (PMID 27048571)

Interactions in context:
- [3,4,5,4'-tetramethoxystilbene co-treated with Diethylnitrosamine co-treated with Phenobarbital] affects the expression of APAF1 mRNA (PMID 27048571)
- [3,4,5,4'-tetramethoxystilbene co-treated with Diethylnitrosamine co-treated with Phenobarbital] affects the expression of BAD mRNA (PMID 27048571)
- 3,4,5,4'-tetramethoxystilbene inhibits the reaction [[Diethylnitrosamine co-treated with Phenobarbital] results in decreased expression of BAK1 mRNA] (PMID 27048571)
- [3,4,5,4'-tetramethoxystilbene co-treated with Diethylnitrosamine co-treated with Phenobarbital] results in decreased expression of BIRC3 mRNA (PMID 27048571)
- [3,4,5,4'-tetramethoxystilbene co-treated with Diethylnitrosamine co-treated with Phenobarbital] affects the expression of CASP12 mRNA (PMID 27048571)
- 3,4,5,4'-tetramethoxystilbene affects the reaction [[Diethylnitrosamine co-treated with Phenobarbital] results in increased expression of CASP4 mRNA] (PMID 27048571)
- [3,4,5,4'-tetramethoxystilbene co-treated with Diethylnitrosamine co-treated with Phenobarbital] affects the expression of CASP8 mRNA (PMID 27048571)
- [3,4,5,4'-tetramethoxystilbene co-treated with Diethylnitrosamine co-treated with Phenobarbital] affects the expression of CASP9 mRNA (PMID 27048571)
- [3,4,5,4'-tetramethoxystilbene co-treated with Diethylnitrosamine co-treated with Phenobarbital] affects the expression of CAT mRNA (PMID 27048571)
- [3,4,5,4'-tetramethoxystilbene co-treated with Diethylnitrosamine co-treated with Phenobarbital] affects the expression of DIABLO mRNA (PMID 27048571)
- 3,4,5,4'-tetramethoxystilbene inhibits the reaction [[Diethylnitrosamine co-treated with Phenobarbital] results in decreased expression of GPX1 mRNA] (PMID 27048571)
- [3,4,5,4'-tetramethoxystilbene co-treated with Diethylnitrosamine co-treated with Phenobarbital] affects the expression of GSR mRNA (PMID 27048571)
- 3,4,5,4'-tetramethoxystilbene affects the reaction [[Diethylnitrosamine co-treated with Phenobarbital] results in increased expression of PTEN mRNA] (PMID 27048571)
- [3,4,5,4'-tetramethoxystilbene co-treated with Diethylnitrosamine co-treated with Phenobarbital] affects the expression of SOCS2 mRNA (PMID 27048571)
- 3,4,5,4'-tetramethoxystilbene affects the reaction [[Diethylnitrosamine co-treated with Phenobarbital] results in increased expression of SOD2 mRNA] (PMID 27048571)
- 3,4,5,4'-tetramethoxystilbene affects the reaction [[Diethylnitrosamine co-treated with Phenobarbital] results in increased expression of STAT1 mRNA] (PMID 27048571)
- 3,4,5,4'-tetramethoxystilbene promotes the reaction [[Diethylnitrosamine co-treated with Phenobarbital] results in decreased expression of TNFRSF1A mRNA] (PMID 27048571)
- 3,4,5,4'-tetramethoxystilbene affects the reaction [[Diethylnitrosamine co-treated with Phenobarbital] results in increased expression of TNFSF10 mRNA] (PMID 27048571)
- [3,4,5,4'-tetramethoxystilbene co-treated with Diethylnitrosamine co-treated with Phenobarbital] results in decreased expression of TNFSF11 mRNA (PMID 27048571)

Effects on cell and tissue processes:
- 3,4,5,4'-tetramethoxystilbene inhibits the reaction [[Diethylnitrosamine co-treated with Phenobarbital] results in decreased glutathione biosynthetic process], in Liver (PMID 27048571)
- 3,4,5,4'-tetramethoxystilbene affects the reaction [[Diethylnitrosamine co-treated with Phenobarbital] results in decreased glutathione peroxidase activity], in Liver (PMID 27048571)
- 3,4,5,4'-tetramethoxystilbene results in decreased glutathione peroxidase activity, in Liver (PMID 27048571)
- 3,4,5,4'-tetramethoxystilbene inhibits the reaction [[Diethylnitrosamine co-treated with Phenobarbital] results in increased lipid catabolic process], in Liver (PMID 27048571)
- 3,4,5,4'-tetramethoxystilbene inhibits the reaction [[Diethylnitrosamine co-treated with Phenobarbital] results in increased protein oxidation], in Liver (PMID 27048571)
- 3,4,5,4'-tetramethoxystilbene promotes the reaction [[Diethylnitrosamine co-treated with Phenobarbital] results in decreased superoxide dismutase activity], in Liver (PMID 27048571)
